MNXR159649: Galactolipid acylhydrolase (MGDG)(14:0/16:0)

Reaction: hexadecanoate + Galactosylglycerol + tetradecanoate = 1,2-Diacyl-3-O-galactosyl-sn-glycerol(14:0/16:0) + 2 H2O
Not balanced or not checked.
Compounds:
- hexadecanoate (MNXM108; chebi:7896), C16H31O2, charge -1, SMILES CCCCCCCCCCCCCCCC(=O)[O-]
- Galactosylglycerol (MNXM1102734; biggM:ggl)
- tetradecanoate (MNXM314; chebi:30807), C14H27O2, charge -1, SMILES CCCCCCCCCCCCCC(=O)[O-]
- 1,2-Diacyl-3-O-galactosyl-sn-glycerol(14:0/16:0) (MNXM1093362; biggM:mgdg140160)
- H2O (WATER; mnx:WATER), H2O, charge 0, SMILES [H]O[H]

The same reaction in each source database:
- BiGG MGDGH_MYRS_PALM_h (Galactolipid acylhydrolase (MGDG)(14:0/16:0)): Galactosylglycerol C9H18O8 + 2 H+ + Hexadecanoate (n-C16:0) + Tetradecanoate (n-C14:0) = 2 H2O H2O + 1,2-Diacyl-3-O-galactosyl-sn-glycerol(14:0/16:0)
